[Prothrombin]-Methylmalonic acid (Prothrombin, F2, UniProt P00734)

Organism: Homo sapiens
Cofactors: Methylmalonic acid
EC: 3.4.21.5

Reactions it takes part in:
Reduced Vitamin K (phylloquinone) + [Prothrombin]-Propionic acid + Oxygen + Carbon dioxide => Vitamin K1 2,3-epoxide + [Prothrombin]-Methylmalonic acid + Water; catalysed by Vitamin K-dependent gamma-carboxylase